Relations of Homo sapiens SUCLG1 in KEGG, through Pathway Commons
The pairs below are inferred automatically from reactions and complexes. Any citations are for those, not for the pair itself.

SUCLG1 catalyses a step that follows the step catalysed by ACAA1; ACOT12; ACOT4; AWAT2; BBOX1; CHAT; CPT1A; CPT1B; CPT1C; CPT2 [PMID 9765291, 13783048]; ELOVL6; ENTPD3 [PMID 7592562, 9765291, 11923312, 11994049, 13163064, 13783048 and 1 more]; GCAT [PMID 2263504, 9765291, 10712613, 13783048]; GNPAT; GNPNAT1; LPCAT3; LPGAT1; MBOAT1; MBOAT7; OXCT2 [PMID 9765291, 10964512, 11756565]; PLOD1; PLOD2; PLOD3; SOAT1; TAFAZZIN.
SUCLG1 catalyses a step that follows the step catalysed by TMLHE.
SUCLG1 catalyses a step that precedes the step catalysed by AACS; AASDHPPT; ACAA1; AWAT2; CPT1A; CPT1B; CPT1C; CPT2 [PMID 1528846, 1988962, 7711730, 9765290, 9765291, 10727444 and 7 more]; ELOVL6; ENTPD3 [PMID 7592562, 9765291, 13783048]; ENTPD5; GCAT [PMID 2263504, 3536927, 9765290, 9765291, 10712613, 10727444 and 6 more]; NUDT16; OXCT2 [PMID 9765291, 10964512, 11756565]; SOAT1.